pEARLI4, phospholipase-like protein (PEARLI 4) domain-containing protein (Arabidopsis thaliana)
============================================================

Lipid-related gene in the LIPID MAPS Proteome Database (LMP010745). Gene ID 816630. UniProt Q9SKR5.

Synonyms: F26H11.28; F26H11_28; pEARLI4
Domains: Phospholipase-like